Pertussis Toxin
Cricetinae, Comparative Toxicogenomics Database, MeSH D037342

Pertussis Toxin results in increased activity of protein:
- NFKB1, RELA (PMID 16322354)

Pertussis Toxin results in increased expression of mRNA:
- ADORA1 (PMID 16322354)

Pertussis Toxin results in increased expression of protein:
- ADORA1 (PMID 16322354)

Interactions in context:
- Pertussis Toxin inhibits the reaction [ADORA1 protein results in increased activity of MAPK1 protein] (PMID 16322354)
- Pertussis Toxin inhibits the reaction [ADORA1 protein results in increased activity of MAPK3 protein] (PMID 16322354)
- prolinedithiocarbamate inhibits the reaction [Pertussis Toxin results in increased expression of ADORA1 protein] (PMID 16322354)
- Pertussis Toxin inhibits the reaction [Histamine results in increased phosphorylation of AKT1 protein] (PMID 11959800)
- Pertussis Toxin inhibits the reaction [Histamine results in increased phosphorylation of RPS6KB1 protein] (PMID 11959800)
